Complex: LRRC8A-LRRC8D complex
Species: Homo sapiens
Database: CORUM
Description: For full channel activity LRRC8A plus at least one other family member (LRRC8B, LRRC8C, LRRC8D or LRRC8E) is necessary. LRRC8C-E subunits associated with SWELL1 (LRRC8A) contribute to ion selectivity.
Functions: volume-sensitive anion channel activity; cell volume homeostasis
Cell line: HeLa cells
Purification: coimmunoprecipitation
Reference: PMID 26824658

Subunits (2):
- LRRC8D (leucine rich repeat containing 8 VRAC subunit D): Volume-regulated anion channel subunit LRRC8D
- LRRC8A (leucine rich repeat containing 8 VRAC subunit A): Volume-regulated anion channel subunit LRRC8A
